Reaction: UDP (MNXM1102128) + 1-18:3-2-16:0-digalactosyldiacylglycerol (MNXM13873) = UDP-alpha-D-galactose (MNXM1104754) + 1-18:3-2-16:1-monogalactosyldiacylglycerol (MNXM7980)
Not balanced or not checked.
Compounds:
- UDP (MNXM1102128; chebi:58223), C9H11N2O12P2, charge -3, SMILES O=C1C=CN([C@@H]2O[C@H](COP(=O)([O-])OP(=O)([O-])[O-])[C@@H](O)[C@H]2O)C(=O)N1
- 1-18:3-2-16:0-digalactosyldiacylglycerol (MNXM13873; metacycM:CPD-8162), C49H86O15, charge 0, SMILES CC/C=C\C/C=C\C/C=C\CCCCCCCC(=O)OC[C@H](CO[C@@H]1O[C@H](CO[C@@H]2O[C@H](CO)[C@H](O)[C@H](O)[C@H]2O)[C@H](O)[C@H](O)[C@H]1O)OC(=O)CCCCCCCCCCCCCCC
- UDP-alpha-D-galactose (MNXM1104754; chebi:66914), C15H22N2O17P2, charge -2, SMILES O=C1C=CN([C@@H]2O[C@H](COP(=O)([O-])OP(=O)([O-])O[C@H]3O[C@H](CO)[C@H](O)[C@H](O)[C@H]3O)[C@@H](O)[C@H]2O)C(=O)N1
- 1-18:3-2-16:1-monogalactosyldiacylglycerol (MNXM7980; metacycM:CPD-8076), C43H74O10, charge 0, SMILES CC/C=C\C/C=C\C/C=C\CCCCCCCC(=O)OC[C@H](CO[C@@H]1O[C@H](CO)[C@H](O)[C@H](O)[C@H]1O)OC(=O)CCCCC/C=C\CCCCCCCC

The same reaction in each source database:
- ModelSEED: UDP-galactose + 2 H+ + 1-(9Z,12Z,15Z-octadecatrienoyl)-2-(7Z-hexadecenoyl)-3-O-beta-D-galactosyl-sn-glycerol = UDP + 1-18:3-2-16:0-digalactosyldiacylglycerol

Names: Digalactosyldiacylglycerol synthase; RXN-1225.c.chlamyexp.CPD-8076_CPD-8162; digalactosyldiacylglycerol synthase
EC numbers: 2.4.1.241 (digalactosyldiacylglycerol synthase)
Source identifiers: ModelSEED rxn38946
MetaNetX MNXR182636
